Target: BCL2L10
Organism: Homo sapiens
Identifier: Q9HD36
Protein name: Bcl-2-like protein 10

Regulation collected from pathway and interaction resources:
AR (Androgen receptor) regulates transcription of BCL2L10 [HTRIdb; PMID 20610535]
hsa-miR-18a-5p targets the mRNA of BCL2L10 [miRTarBase; PMID 24184144]
Binding partners, no direction known: BAD [HINT, HPRD; PMID 11278245, 9878060]; BCL2L11 [HINT, HuRI, IntAct, Lit-BM-17; PMID 23235460, 33961781, 32296183]; BIK [HINT, HuRI, IntAct; PMID 23235460, 32296183]

Intercellular roles and location: intracellular, transmembrane